Reaction: 4-methyl-5-nitrocatechol,NADPH:oxygen 5-oxidoreductase (5-hydroxylating, nitrite-forming)
KEGG reaction R09234

Equation
4-Methyl-5-nitrocatechol + NADPH + Oxygen + H+ <=> 2-Hydroxy-5-methylquinone + NADP+ + Nitrite + H2O

Compounds
- H2O (C00001, H2O)
- NADPH (C00005, C21H30N7O17P3)
- NADP+ (C00006, C21H29N7O17P3)
- Oxygen (C00007, O2)
- H+ (C00080, H)
- Nitrite (C00088, HNO2)
- 4-Methyl-5-nitrocatechol (C18315, C7H7NO4)
- 2-Hydroxy-5-methylquinone (C18316, C7H6O3)

Substrate-product pairs
- NADPH / NADP+ (RC00001)
- 4-Methyl-5-nitrocatechol / 2-Hydroxy-5-methylquinone (RC03020)

Pathways
- Nitrotoluene degradation (map00633)
- Microbial metabolism in diverse environments (map01120)

Enzymes
- 4-methyl-5-nitrocatechol 5-monooxygenase (EC 1.14.13.210)

Orthologs
- 4-methyl-5-nitrocatechol 5-monooxygenase (dntB, K21683)

Comment
- NADH (see R11150)

Cross-references
- RHEA: 48015
